Pathway figure: Metabolic Regulation of Hematopoietic Stem Cells
Paper: Metabolic Regulation of Hematopoietic Stem Cells. Claudia Morganti, et al. Hemasphere. 2022 Jul;6(7):e740. PMC9242402, F2

Caption: Metabolic ROS control is necessary to preserve HSC quiescence. Quiescent HSCs depend on glycolysis and exhibit low ROS level, whereas active HSCs instead increase proliferation and differentiation while switching to OXPHOS metabolism with high ROS production. ROS levels heavily influences HSC fate, thus antioxidant enzyme [SOD2, Mgst1, and NRF2] and redirection of cellular metabolism (fueling glucose metabolites into the PPP, instead of OXPHOS) maintain low the level of ROS in quiescent HSCs. HSC = hematopoietic stem cell; Mgst1 = microsomal glutathione transferase 1; NRF2 = nuclear factor erythroid 2-related factor 2; OXPHOS = oxidative phosphorylation; PPP = pentose phosphate pathway; ROS = reactive oxygen species ; SOD2 = superoxide dismutase.
